Pemt (MGI:MGI:104535)
Organism: Mus musculus
Type: Gene Ontology causal activity model

Annotated activities:
- Pemt has S-adenosylmethionine-dependent methyltransferase activity; occurs in liver [PMID 25667419]
- Pemt acts causally upstream of or within sphingomyelin biosynthetic process (occurs in liver) [PMID 25667419]
- Pemt acts causally upstream of or within blastocyst hatching [PMID 27869233]
- Pemt acts causally upstream of or within phosphatidylcholine biosynthetic process [PMID 8978486]
- Pemt has phosphatidylethanolamine N-methyltransferase activity [PMID 8978486]
Other statements:
- Pemt (located in endoplasmic reticulum membrane) [PMID 12072432]
- Pemt (located in mitochondrial envelope) [PMID 8978486]
- Pemt (located in mitochondrion (part of brain)) [PMID 14651853]
- Pemt (located in mitochondrion (part of liver)) [PMID 14651853]
- Pemt (located in mitochondrion (part of metanephros)) [PMID 14651853]